Organism: Bos taurus
Type: enzyme
EC: 2.6.1.1
General function: Amino acid transport and metabolism

Associated metabolites
L-Glutamic acid; L-Aspartic acid; Oxoglutaric acid; Oxalacetic acid; Pyridoxal 5'-phosphate

Protein: Putative aspartate aminotransferase, cytoplasmic 2 (gene GOT1L1, UniProt Q2T9S8, BMDBP00571)